Tricarboxylic acid cycle in Baumannia cicadellinicola subsp. Homalodisca coagulata

Class: Carbohydrate metabolism

Sub-pathway: oxaloacetate from (S)-malate (quinone route)
Step 1 of 1: Probable malate:quinone oxidoreductase, gene mqo (BCI_0001), UniProt Q1LU84, EC 1.1.5.4
  (S)-malate + a quinone = a quinol + oxaloacetate [RHEA:46012]
  Cofactors: FAD
  Evidence for the pathway: by sequence model

Sub-pathway: succinate from succinyl-CoA (ligase route)
Step 1 of 1: Succinate--CoA ligase [ADP-forming] subunit beta, gene sucC (BCI_0097), UniProt Q1LTZ4, EC 6.2.1.5
  succinyl-CoA + ADP + phosphate => succinate + ATP + CoA [RHEA:17661]
  succinyl-CoA + GDP + phosphate => GTP + succinate + CoA [RHEA:22120]
  Cofactors: Mg(2+)
  Evidence for the pathway: by sequence model
